Pathway figure: Signaling Pathways Altered in Hepatic Cancer Stem Cells
Paper: Molecular carcinogenesis of hepatocellular carcinoma and intrahepatic cholangiocarcinoma: one step closer to personalized medicine?. Mia Kumar, et al. Cell Biosci. 2011;1:5-5. PMC3116244, Figure 1
Text mining of the figure suggests these Homo sapiens genes: CTNNB1, ADAM17, CDX2, GSK3B, FHL2, APC, LEF1, CCND1, MTOR, EPCAM, BAD, PTEN, NDUFA13, TERT, STAT3, IGF2, IGF2R

Caption: Signaling Pathways Altered in Hepatic Cancer Stem Cells. Wnt/β-catenin, PI3K/PTEN/AKT, TGF-β/IGF-2R and IL-6/IL-6R/gp130 signaling pathways have been shown to be activated in HCC. Activation of the Wnt pathway results in β-catenin accumulation in the cytosol and translocation into the nucleus, where β-catenin forms two major protein-DNA complexes. 1) β-catenin/TCF/LEF is a classic complex of Wnt/β-catenin pathway that mediates Wnt target genes expression, e.g. EpCAM and miR-181; 2) EpICD/FHL2/β-catenin/LEF1-DNA complex represents a cross-talk of Wnt/β-catenin with EpCAM signaling pathway []. Cleavage of EpCAM by TACE and PS-2 releases EpICD into cytosol which in turn translocates into the nuclues with β-catenin and FHL2, where EpICD/FHL2/β-catenin forms protein-DNA complex with LEF1and regulates EpCAM target genes expression, e.g. cyclin D1, c-Myc andd miR-181. AKT is activated by two phosphorylation sitess Thr308 and Ser473. Phosphorylation of Thr308 is promoted by PI3K and suppressed by PTEN. Activated AKT induces cell survival through the suppressive phosphorylation of BAD and Caspase 9, two apoptosis mediators in unphophorylated status. AKT also acts as a cell cycle progression regulator through activating the mTOR pathway []. Two oncogenic pathways PI3K/PTEN/AKT and Wnt/β-catenin may be interconnected to promote stemness and carcinogenesis. Loss of IGF-2R impacts cell proliferation by accumulating IGF-2 mitogen and activation of TGF-β signaling.
